Relations of Homo sapiens WWC1 in Comparative Toxicogenomics Database, through Pathway Commons
This database curates links between chemicals and genes. Its gene-to-gene pairs are inferred by rule, often only because both genes are linked to the same chemical, so the cited papers may not show a direct effect.

WWC1 has its expression controlled by NOG [PMID 27188386]; PPARA [PMID 19710929].
WWC1 has its state changed by ADIPOQ [PMID 19081562, 31614463]; AKR1C3 [PMID 19010312, 20036328, 31614463]; BMP15 [PMID 22366471, 31614463]; BMP2 [PMID 23313114, 31614463]; CGA [PMID 19501113, 20378682, 22451503, 31614463]; CGB3 [PMID 8263139, 18191855, 19368227, 20130263, 22429990, 22461451 and 2 more]; CGB5 [PMID 8263139, 18191855, 19368227, 20130263, 22429990, 22461451 and 2 more]; CGB8 [PMID 8263139, 18191855, 19368227, 20130263, 22429990, 22461451 and 2 more]; COMT [PMID 15288375, 31614463]; CYP19A1 [PMID 9435150, 16024248, 16030167, 16054388, 16569475, 21259292 and 4 more]; CYP1A1 [PMID 31374317, 31614463]; CYP2C19 [PMID 9714305, 31614463]; ESR1 [PMID 16061840, 31614463]; ESRRA [PMID 20351196, 31614463]; FGF8 [PMID 31614463]; FGF9 [PMID 22798350, 31614463]; FSHB [PMID 8263139, 17028438, 18535249, 19081562, 19501113, 22067323 and 12 more]; GDF9 [PMID 22366471, 31614463]; HSD17B1 [PMID 16054388, 18855374, 31614463]; HSD17B12 [PMID 16166196, 17280614, 17641292, 31614463]; HSD17B2 [PMID 16054388, 31614463]; HSD17B4 [PMID 16054388, 31614463]; HSD17B7 [PMID 16054388, 31614463]; IGF1 [PMID 17656051, 19081562, 21239528, 21315524, 22798350, 23152920 and 2 more]; IGF2 [PMID 24055520, 31614463].
WWC1 has its state changed by LHB [PMID 8263139, 19394185, 23433069, 31614463]; NAMPT [PMID 23315983, 31614463]; PRL [PMID 2943108, 12650681, 31614463]; SULT1E1 [PMID 31614463]; TGFB1 [PMID 18635743, 31614463]; TNF [PMID 16030167, 31614463].
WWC1 is affected by 17beta-estradiol [PMID 18556351, 26865669, 31614463, 32145629]; 17beta-hydroxy-5alpha-androstan-3-one [PMID 29581250]; 2,2',5,5'-tetrachlorobiphenyl [PMID 36804509]; CGP 52608 [PMID 28238834]; Lactic Acid [PMID 30851411]; N(alpha)-methyl-L-tryptophan [PMID 31054353]; S-(1,2-dichlorovinyl)-L-cysteine [PMID 35811015]; Zinc deficiency [PMID 18356318]; afimoxifene [PMID 21233418]; aflatoxin B1 [PMID 30157460]; benzo[a]pyrene [PMID 19770486, 21632981, 22228805, 22316170, 27901495]; benzo[a]pyrene diol epoxide I [PMID 19150397]; bisphenol A [PMID 29275510, 33243503]; bisphenol F [PMID 31601247]; caffeine [PMID 35688186]; calcitriol [PMID 26485663]; cisplatin [PMID 27392435]; copper(II) sulfate [PMID 19549813]; coumarin [PMID 35688186]; cyclosporin A [PMID 20106945, 27989131]; diethylstilbestrol [PMID 26865669]; dorsomorphin [PMID 27188386]; doxorubicin [PMID 29803840]; estrogen [PMID 21233418]; ethyl methanesulfonate [PMID 23649840].
WWC1 is affected by formaldehyde [PMID 20655997, 23649840]; fulvestrant [PMID 26865669]; genistein [PMID 26865669]; hexestrol [PMID 26865669]; leflunomide [PMID 28988120]; mestranol [PMID 26865669]; methyl methanesulfonate [PMID 23649840]; nickel sulfate [PMID 22714537]; panobinostat [PMID 26272509, 27188386]; paracetamol [PMID 21420995, 32479839, 33387578]; phenylmercury acetate [PMID 26272509, 27188386]; pirinixic acid [PMID 19710929]; quercetin [PMID 21632981]; raloxifene hydrochloride [PMID 14699072, 26865669]; silicon dioxide [PMID 23806026]; sunitinib [PMID 31533062]; temozolomide [PMID 31758290]; trichostatin A [PMID 24935251, 26272509, 27188386]; urethane [PMID 28818685]; valproic acid [PMID 23179753, 24383497, 25979313, 26272509, 27188386, 28001369].
WWC1 is in a complex with RORA.